MNXR106248: Prostaglandin-e3 exchange

Reaction: Prostaglandin E3 (MNXM740256) [side 1] = Prostaglandin E3 (MNXM740256) [side 2]
Mass and charge balanced. Transport between compartments.
Compounds:
- Prostaglandin E3 (MNXM740256; biggM:HC02213), C20H29O5, charge -1, SMILES CC/C=C\C[C@H](O)C=C[C@H]1[C@H](O)CC(=O)[C@@H]1C/C=C\CCCC(=O)[O-]

The same reaction in each source database:
- BiGG EX_HC02213_e (Prostaglandin-e3 exchange): Prostaglandin E3 [model boundary] = Prostaglandin E3 [extracellular]
- BiGG r2364 (Organic anion transporter 5 Utilized transport): Prostaglandin E3 [cytosol] = Prostaglandin E3 [extracellular]
